Target: SLC18A2
Organism: Homo sapiens
Identifier: Q05940
Protein name: Synaptic vesicular amine transporter

Regulation collected from pathway and interaction resources:
CSNK1A1 (Casein kinase I isoform alpha) acts on SLC18A2 [HPRD, HPRD-phos, PhosphoPoint, PhosphoSite, SIGNOR, iPTMnet, phosphoELM; PMID 18088087, 9045708]
CSNK1E (Casein kinase I isoform epsilon) acts on SLC18A2 [NetworKIN, PhosphoPoint, PhosphoSite; PMID 17570479, 9045708]
CSNK2A1 (Casein kinase II subunit alpha) acts on SLC18A2 [HPRD, HPRD-phos, PhosphoPoint, PhosphoSite, SIGNOR, iPTMnet, phosphoELM; PMID 18088087, 9045708]
CSNK2A2 (Casein kinase II subunit alpha') acts on SLC18A2 [HPRD, HPRD-phos, PhosphoPoint, PhosphoSite, SIGNOR, iPTMnet, phosphoELM; PMID 18088087, 9045708]
CSNK1A1L (Casein kinase I isoform alpha-like) acts on SLC18A2 [PhosphoPoint, PhosphoSite; PMID 9045708]
CSNK1D (Casein kinase I isoform delta) acts on SLC18A2 [PhosphoPoint, PhosphoSite; PMID 9045708]
CSNK1G1 (Casein kinase I isoform gamma-1) acts on SLC18A2 [PhosphoPoint, PhosphoSite; PMID 9045708]
CSNK1G2 (Casein kinase I isoform gamma-2) acts on SLC18A2 [HPRD, PhosphoPoint, PhosphoSite, phosphoELM; PMID 9045708]
CSNK1G3 (Casein kinase I isoform gamma-3) acts on SLC18A2 [PhosphoPoint, PhosphoSite; PMID 9045708]
PRKCA (Protein kinase C alpha type) acts on SLC18A2 [PhosphoSite, iPTMnet; PMID 24321511]
RIMS1 (Regulating synaptic membrane exocytosis protein 1) acts on SLC18A2 [CellTalkDB, Fantom5, STRING, Wang, iTALK; PMID 32196115]
Signalling regulators without a cited paper, each activates SLC18A2: RAB3A [Wang]
Signalling regulators without a cited paper, each acts on SLC18A2: TTBK1, TTBK2, VRK1, VRK2, VRK3 [HPRD, PhosphoSite, phosphoELM]
PARK7 (Parkinson disease protein 7) induces transcription of SLC18A2 [GOA; PMID 24252804]
Phosphorylation at Ser15 by PRKCA [PhosphoSite]
Phosphorylation at Ser18 by PRKCA [PhosphoSite]
Phosphorylation at Ser511 by CSNK1A1 [HPRD, KEA, PhosphoSite, SIGNOR, phosphoELM; PMID 18088087, 9045708]; CSNK2A1 [HPRD, KEA, PhosphoSite, SIGNOR, phosphoELM; PMID 18088087, 9045708]; CSNK2A2 [HPRD, KEA, PhosphoSite, SIGNOR, phosphoELM; PMID 18088087, 9045708]; CSNK1E [KEA; PMID 17570479, 9045708]; CSNK1G2 [HPRD, KEA, PhosphoSite, phosphoELM; PMID 9045708]; CSNK1A1L [KEA; PMID 9045708]; CSNK1D [KEA; PMID 9045708]; CSNK1G1 [KEA; PMID 9045708]; CSNK1G3 [KEA; PMID 9045708]; TTBK2 [HPRD, PhosphoSite, phosphoELM]; TTBK1 [HPRD, PhosphoSite, phosphoELM]; VRK1 [HPRD, PhosphoSite, phosphoELM]; VRK2 [HPRD, PhosphoSite, phosphoELM]; VRK3 [HPRD, PhosphoSite, phosphoELM]
Phosphorylation at Ser513 by CSNK1A1 [KEA, SIGNOR; PMID 9045708]; CSNK2A1 [HPRD, KEA, PhosphoSite, SIGNOR, phosphoELM; PMID 9045708]; CSNK2A2 [HPRD, KEA, PhosphoSite, SIGNOR, phosphoELM; PMID 9045708]; CSNK1G2 [HPRD, KEA, PhosphoSite, phosphoELM; PMID 9045708]; CSNK1A1L [KEA; PMID 9045708]; CSNK1D [KEA; PMID 9045708]; CSNK1E [KEA; PMID 9045708]; CSNK1G1 [KEA; PMID 9045708]; CSNK1G3 [KEA; PMID 9045708]; TTBK2 [HPRD, PhosphoSite, phosphoELM]; TTBK1 [HPRD, PhosphoSite, phosphoELM]; VRK1 [HPRD, PhosphoSite, phosphoELM]; VRK2 [HPRD, PhosphoSite, phosphoELM]; VRK3 [HPRD, PhosphoSite, phosphoELM]

Intercellular roles and location: intracellular, transmembrane, transporter